MNXR114930: methylsterol monooxygenase

Reaction: 4alpha-hydroxymethyl-4beta-methyl-5alpha-cholest-7-en-3beta-ol (MNXM1370954) + 2 an oxidized b-type cytochrome (MNXM726594) + H2O (WATER) = 2 a reduced b-type cytochrome (MNXM726611) + 4,4-dimethyl-5alpha-cholest-7-en-3beta-ol (MNXM728180) + O2 (MNXM735438)
Not balanced or not checked.
Compounds:
- 4alpha-hydroxymethyl-4beta-methyl-5alpha-cholest-7-en-3beta-ol (MNXM1370954; chebi:146140), C29H50O2, charge 0, SMILES CC(C)CCC[C@@H](C)[C@H]1CC[C@H]2C3=CC[C@H]4[C@](C)(CO)[C@@H](O)CC[C@]4(C)[C@H]3CC[C@]12C
- an oxidized b-type cytochrome (MNXM726594; metacycM:Cytochromes-B-Oxidized), C34H30FeN4O4*, charge -1, SMILES [*][Fe-]123N4C5=CC6=[N+]1C(=CC1=C(C=C)C(C)=C(C=C7C(C)=C(CCC(=O)[O-])C(=[N+]72)C=C4C(CCC(=O)[O-])=C5C)N13)C(C)=C6C=C
- H2O (WATER; mnx:WATER), H2O, charge 0, SMILES [H]O[H]
- a reduced b-type cytochrome (MNXM726611; metacycM:Cytochromes-B-Reduced), C34H30FeN4O4*, charge -2, SMILES [*][Fe-2]123N4C5=CC6=[N+]1C(=CC1=C(C=C)C(C)=C(C=C7C(C)=C(CCC(=O)[O-])C(=[N+]72)C=C4C(CCC(=O)[O-])=C5C)N13)C(C)=C6C=C
- 4,4-dimethyl-5alpha-cholest-7-en-3beta-ol (MNXM728180; chebi:16455), C29H50O, charge 0, SMILES CC(C)CCC[C@@H](C)[C@H]1CC[C@H]2C3=CC[C@H]4C(C)(C)[C@@H](O)CC[C@]4(C)[C@H]3CC[C@]12C
- O2 (MNXM735438; chebi:15379), O2, charge 0, SMILES O=O

The same reaction in each source database:
- MetaCyc 1.14.13.72-RXN (methylsterol monooxygenase; 4,4-dimethyl-5alpha-cholest-7-en-3beta-ol,NAD(P)H:oxygen oxidoreductase (hydroxylating); 4,4-dimethyl-5alpha-cholest-7-en-3beta-ol,hydrogen-donor:oxygen oxidoreductase (hydroxylating); 4-methylsterol oxidase; methylsterol hydroxylase): 4,4-dimethyl-5alpha-cholest-7-en-3beta-ol + dioxygen + 2 a ferrocytochrome b5 + 2 H+ => 4alpha-hydroxymethyl-4beta-methyl-5alpha-cholest-7-en-3beta-ol + H2O + 2 a ferricytochrome b5
